Left side:
- 2 x ATP [ATP(4−)]: CHEBI:30616; formula C10H12N5O13P3, charge -4; SMILES Nc1ncnc2c1ncn2[C@@H]1O[C@H](COP(=O)([O-])OP(=O)([O-])OP(=O)([O-])[O-])[C@@H](O)[C@H]1O
Right side:
- 5'-triphosphoadenylyl-(2'->5')-adenosine [5'-triphosphoadenylyl-(2'→5')-adenosine(5−)]: CHEBI:140294; formula C20H23N10O19P4, charge -5; SMILES Nc1ncnc2c1ncn2[C@@H]1O[C@H](COP(=O)([O-])O[C@@H]2[C@H](O)[C@@H](COP(=O)([O-])OP(=O)([O-])OP(=O)([O-])[O-])O[C@H]2n2cnc3c(N)ncnc32)[C@@H](O)[C@H]1O
- diphosphate [diphosphate(3−)]: CHEBI:33019; formula HO7P2, charge -3; SMILES O=P([O-])([O-])OP(=O)([O-])O
Reaction SMILES (left to right): NC1=NC=NC2=C1N=CN2[C@@H]1O[C@H](COP(=O)([O-])OP(=O)([O-])OP(=O)([O-])[O-])[C@@H](O)[C@H]1O.NC1=NC=NC2=C1N=CN2[C@@H]1O[C@H](COP(=O)([O-])OP(=O)([O-])OP(=O)([O-])[O-])[C@@H](O)[C@H]1O>>NC1=NC=NC2=C1/N=C\N2[C@@H]1O[C@H](COP(=O)([O-])O[C@@H]2[C@H](O)[C@@H](COP(=O)([O-])OP(=O)([O-])OP(=O)([O-])[O-])O[C@H]2N2/C=N\C3=C2N=CN=C3N)[C@@H](O)[C@H]1O.O=P([O-])([O-])OP(=O)([O-])O
Status: approved, chemically balanced.

Enzymes curated in Swiss-Prot (7 proteins, 4 organisms):
- Homo sapiens (Human): OAS1, 2'-5'-oligoadenylate synthase 1 (P00973; physiological direction left-to-right; experimental; PMID:39319583); OAS3, 2'-5'-oligoadenylate synthase 3 (Q9Y6K5; physiological direction left-to-right; experimental; PMID:9880533)
- Mus musculus (Mouse): Oas1a, 2'-5'-oligoadenylate synthase 1A (P11928; physiological direction left-to-right; experimental; PMID:12396720); Oas3, 2'-5'-oligoadenylate synthase 3 (Q8VI93; physiological direction left-to-right; experimental; PMID:12396720)
- Sus scrofa (Pig): OAS1, 2'-5'-oligoadenylate synthase 1 (Q29599; physiological direction left-to-right; experimental; PMID:14636576)
- Rattus norvegicus (Rat): Oas1a, 2'-5'-oligoadenylate synthase 1A (Q05961; physiological direction left-to-right; by similarity); Oas3, 2'-5'-oligoadenylate synthase 3 (Q5MYT7; physiological direction left-to-right; by similarity)

Literature: PMID:9880533, PMID:39319583

These participants make up RHEA:82599: 2 ATP = 5'-triphosphoadenylyl-(2'->5')-adenosine + diphosphate
